Organism: Mus musculus

Ligands in cell-cell communication lists:
1. Nrxn1 (Neurexin-1): listed by OmniPath ligrecextra; PMID 8576240, 17042500, 9325340
2. Nrxn2 (Neurexin-2): listed by OmniPath ligrecextra; PMID 8576240

Receptor: A2AGI2